Automatic matches of the figure's words to Homo sapiens gene names (unchecked): GDF11, WFIKKN2, HSPG2, MSTN, WNT9B, TGFB3, PLG, JAG2, COL2A1, TIMP2, TGFB1, EDN1, SHH, BMP4, EPHB3, EFNB1, FGFR2, ACVR2A, TYRO3, ITGB8, DLG1, TGFBR2, LRP6, EPHB2, RET, FGFR1, GAS1, RYK, F7, MYO1D, EGFR, PDGFRA, CYP51A1, UBB, CYP7B1, CRK, SOD1, CHUK, TRADD, DHCR7, INSIG2, GLCE, GAD1, ADH7, TNNI3, MAP3K7, UBA2, H19, DPH1, OSR2, GSK3B, RAD23B, PITX2, DNMT3B, AHR, SNAI2, GSC, SNAI1, CDKN1C, DHFR, MSX1, ALX1, VAX2, TP63, EFTUD2, MNT, IRF6, FOXC2, TCOF1, PBX1, SUMO1, BARX1, CHEK2, TBX1, PBX2, GBX2, CDC7, SATB2, DLX1, MDM4, SKP1, PHC1, ALX4, NABP2
Automatic matches of the figure's words to Mus musculus gene names (unchecked): Gdf11, Wfikkn2, Tgfa, Hspg2, Mstn, Egf, Wnt9b, Tgfb3, Plg, Vegfa, Jag2, Fgf9, Col2a1, Fgf10, Timp2, Tgfb1, Edn1, Shh, Bmp4, Ephb3, Efnb1, Fgfr2, Acvr2a, Tyro3, Itgb8, Dlg1, Tgfbr2, Lrp6, Ephb2, Ret, Fgfr1, Gas1, Ryk, F7, Myo1d, Egfr, Pdgfra, Ubb, Cyp7b1, Crk, Sod1, Chuk, Tradd, Dhcr7, Insig2, Glce, Gad1, Adh7, Tnni3, Map3k7, Uba2, H19, Dph1, Osr2, Gsk3b, Rad23b, Pitx2, Dnmt3b, Ahr, Snai2, Gsc, Snai1, Cdkn1c, Dhfr, Msx1, Alx1, Vax2, Eftud2, Mnt, Irf6, Foxc2, Tcof1, Pbx1, Sumo1, Barx1, Chek2, Tbx1, Pbx2, Gbx2, Cdc7, Satb2, Dlx1, Mdm4, Skp1, Phc1, Alx4, Nabp2

Caption: The 40 gene products with differential expression following 6-hour, 1000μM topiramate treatment of HEPM cells were analyzed with Ingenuity Systems pathway analysis (IPA) software for possible interaction with 107 IPA-identified genes associated with orofacial clefts. A single resulting network accounted for 22 (55%) of the topiramate-treated HEPM genes in association with 87 (81%) known OFC-related genes. The upregulated or downregulated genes from the HEPM data were colored blue or green, respectively. The only gene common between the two datasets was TGFB1, which also displays the highest connectivity in the network.
Paper: Anti-epileptic drug topiramate upregulates TGFβ1 and SOX9 expression in primary embryonic palatal mesenchyme cells: Implications for teratogenicity. Syed K. Rafi, et al. PLoS One. 2021;16(2):e0246989. PMC7880431, F1
Pathway figure: Anti-epileptic drug topiramate upregulates TGFB1 and SOX9 expression in primary embryonic palatal mesenchyme cells: Implications for teratogenicity
